SLC26A3: pathway-derived functional interactions
Reactome functional interaction network. Organism: Homo sapiens.

SLC26A3 is acted on by [expression control] ETS1.